Pathway figure: Emerging role of PI3K/AKT-mediated epigenetic regulation in cancer
Paper: The emerging role of PI3K/AKT-mediated epigenetic regulation in cancer. Jennifer M Spangle, et al. Biochim Biophys Acta. ;1868(1):123-131. PMC5548615, F2
Automatic matches of the figure's words to Homo sapiens gene names (unchecked): RICTOR, PIK3CB, RPTOR, MTOR, MLST8, PIK3R6, PIK3R5, MAPKAP1, PIK3CD, PIK3R3, PIK3CA, AKT3, PIK3R4, AKT2, PIK3CG, AKT1

Caption: PI3K/AKT pathway hyperactivation represents a viable therapeutic modality in cancer. The blue box indicates PI3K inhibitors with preclinical and/or clinical activity. Non-selective, “pan” PI3K inhibitors target all class I PI3K isoforms and p110α-selective inhibitors are biologically active against tumors with p110α hyperactivation through upstream RTK activation or direct p110α mutational activation. P110β-selective inhibitors are efficacious in the treatment of tumors characterized by PTEN genomic alteration, and the p110δ-selective inhibitor Idelalisib is effective in blocking PI3K-mediated B cell receptor signaling and is FDA approved for the treatment of relapsed chronic lymphoid leukemia (CLL). The purple box highlights AKT inhibitors, which are most effective in the treatment of tumors characterized by AKT genomic alteration but may also possess therapeutic benefit in PI3K hyperactivated tumors. mTORC1, dual mTORC1/2, and dual-specificity mTOR/PI3K inhibitors are represented in the orange box. Currently several rapalogues are FDA-approved for multiple cancer indications.
